Protoheme biosynthesis in Cupriavidus metallidurans (strain ATCC 43123 / DSM 2839 / NBRC 102507 / CH34) (Ralstonia metallidurans)

Class: Porphyrin-containing compound metabolism

Sub-pathway: protoheme from protoporphyrin-IX
Step 1 of 1: Ferrochelatase, gene hemH (Rmet_1001), UniProt Q1LPN9, EC 4.98.1.1
  heme b + 2 H(+) = protoporphyrin IX + Fe(2+) [RHEA:22584]
  Location: Cytoplasm
  Function: Catalyzes the ferrous insertion into protoporphyrin IX.
  Evidence for the pathway: by sequence model
